Genetic Regulation of Alginate Production in Azotobacter vinelandii a Bacterium of Biotechnological Interest: A Mini-Review
Genetic Regulation of Alginate Production in Azotobacter vinelandii a Bacterium of Biotechnological Interest: A Mini-Review. Cinthia Núñez, et al. Front Microbiol. 2022;13:845473. PMC8988225, F1

Alginate synthesis in Azotobacter vinelandii. (A) Biosynthetic pathway. The enzymes (red) as well as the substrates (blue) for alginate production are indicated. (B) Genetic arrangement of alginate biosynthetic genes. The experimentally determined promoters are indicated by vertical black lines. algD transcription starts from three promoters (for details, see the text). The nature of the internal promoters upstream alg8, algG, and algA is unknown. Genes are not shown at scale.
